L-asparagine biosynthesis in Streptococcus pyogenes serotype M6 (strain ATCC BAA-946 / MGAS10394)

Class: Amino-acid biosynthesis

Sub-pathway: L-asparagine from L-aspartate (ammonia route)
Step 1 of 1: Aspartate--ammonia ligase, gene asnA (M6_Spy1290), UniProt Q5XAY8, EC 6.3.1.1
  L-aspartate + NH4(+) + ATP = L-asparagine + AMP + diphosphate + H(+) [RHEA:11372]
  Location: Cytoplasm
  Evidence for the pathway: by sequence model
